Orlistat
Sus scrofa, Comparative Toxicogenomics Database, MeSH D000077403

Orlistat results in decreased activity of protein:
- PNLIP (PMID 21438711)
